multiple organisms: enzymatic reactions outside pathways, EC 1.18

Source: MetaCyc

Reactions:
- 2 oxidized putidaredoxin [iron-sulfur] cluster + NADH => 2 reduced putidaredoxin [iron-sulfur] cluster + NAD+ + H+ (EC 1.18.1.5; RXN-13138)
   enzyme: putidaredoxin-NAD+ reductase [Pseudomonas putida], encoded by camA (P16640)
- 12 reduced ferredoxin [iron-sulfur] cluster + N2 + 40 ATP + 40 H2O => 12 oxidized ferredoxin [iron-sulfur] cluster + 3 H2 + 2 ammonia + 40 ADP + 40 phosphate + 28 H+ (EC 1.18.6.2; RXN-19345)
   enzyme: nitrogenase [Anabaena variabilis], encoded by vnfK (Ava_4027); cofactors: Mg2+
- 2 oxidized adrenodoxin + NADPH => 2 reduced  adrenodoxin + NADP+ + H+ (EC 1.18.1.6; RXN-13685)
   enzyme: adrenodoxin-NADP+ reductase [Rattus norvegicus], encoded by Fdxr (P56522); cofactors: FAD
   enzyme: adrenodoxin-NADP+ reductase [Homo sapiens], encoded by FDXR (P22570)
- 2 oxidized rubredoxin + NAD(P)H => 2 reduced rubredoxin + NAD(P)+ + H+ (EC 1.18.1.4; RUBREDOXIN--NADP+-REDUCTASE-RXN)
   enzyme: rubredoxin--NAD(P)+ reductase, gene not recorded; cofactors: FAD
- 2 oxidized [2Fe-2S] ferredoxin + NADH => 2 reduced [2Fe-2S] ferredoxin + NAD+ + H+ (EC 1.18.1.3; FERREDOXIN--NAD+-REDUCTASE-RXN)
   enzyme: NADH-ferredoxin reductase [Rhodococcus rhodochrous], encoded by kshB (B6V6V6)
   enzyme: ferredoxin—NAD+ reductase [Pseudomonas putida], encoded by xylA (P21394)
   enzyme: NADH-ferredoxin reductase, gene not recorded
   enzyme: ferredoxin–NAD+ reductase, gene not recorded (protein NADH-ferredoxin reductase)
   enzyme: ferredoxin—NAD+ reductase, gene not recorded (protein NADH-ferredoxin reductase)
   enzyme: NADH-ferredoxin reductase [Mycobacterium tuberculosis], encoded by hmp (Rv3571)
- a reduced 2[4Fe-4s] ferredoxin + NAD+ + H+ <=> an oxidized 2[4Fe-4s] ferredoxin + NADH (EC 1.18.1.3; RXN-12365)
   enzyme: NADH-ferredoxin oxidoreductase, gene not recorded; activated by acetyl-CoA; inhibited by NADH (competitive)
- a reduced hydrogenase 3 + H+ => H2 + an oxidized hydrogenase 3 (EC 1.18.99; RXN-12275)
   enzyme: hydrogenase [Escherichia coli], encoded by hycD (b2722) + hycC (b2723) + hycF (b2720) + hycG (b2719) + hycB (b2724) + hycE (b2721); located in inner membrane (sensu Gram-negative Bacteria)
